Carbazole degradation pathway (EAWAG Biocatalysis/Biodegradation Database)

Carbazole (CAR), a heterocyclic aromatic compound containing a dibenzopyrrole system, is produced during coal gasification and in cigarette smoke. Coal tar produced at high temperature contains an average of 1.5% carbazole. Several thousand tons of carbazole are produced each year from coal tar and crude oil. It is used widely in synthesis of dyes, pharmaceuticals, and plastics and is a suspected carcinogen. This pathway was proposed based on the identification of metabolites and the comparison with other aromatic compound degradative pathways such as biphenyl and naphthalene (Sato et al., 1997).
Organisms known to start this pathway: Escherichia coli; Pseudomonas sp. CA10; Sphingomonas sp. CB3.

Reactions in order from the starting compound:
1. Carbazole (c1ccc2c(c1)[nH]c1ccccc21) + NADH + O2 + H+ => 2'-Aminobiphenyl-2,3-diol (Nc1ccccc1-c1cccc(O)c1O) + NAD+; catalysed by carbazole 1,9a-dioxygenase (EC 1.14.12.22); rule bt0374: polynuclear Aromatic system to 1,2-dioxygenation and cleavage at connecting atom; reference: Sato SI, Ouchiyama N, Kimura T, Nojiri H, Yamane H, Omori T. J Bacteriol (1997) 179(15): 4841-9.
2. 2'-Aminobiphenyl-2,3-diol (Nc1ccccc1-c1cccc(O)c1O) + O2 => 2-Hydroxy-6-oxo-(2'-aminophenyl)-hexa-2E,4Z-dienoate (Nc1ccccc1C(=O)\C=C/C=C(/O)C([O-])=O) + H+; catalysed by 2'-aminobiphenyl-2,3-diol 1,2-dioxygenase (EC 1.13.11.-); rule bt0008: vic-Dihydroxybenzenoid to extradiol ring cleavage; reference: Sato SI, Ouchiyama N, Kimura T, Nojiri H, Yamane H, Omori T. J Bacteriol (1997) 179(15): 4841-9.
3. 2-Hydroxy-6-oxo-(2'-aminophenyl)-hexa-2E,4Z-dienoate (Nc1ccccc1C(=O)\C=C/C=C(/O)C([O-])=O) + H2O => 2-Aminobenzoate (Nc1ccccc1C([O-])=O) + cis-2-Hydroxypenta-2,4-dienoate (O\C(=C\C=C)C([O-])=O) + H+; catalysed by 2-hydroxy-6-oxo-6-(2'-aminophenyl)hexa-2,4-dienoate hydrolase (EC 3.7.1.-); rule bt0040: 1-Aldo/keto-2,4-diene-5-ol to Carboxylate + 1-ene-4-one; reference: Sato SI, Ouchiyama N, Kimura T, Nojiri H, Yamane H, Omori T. J Bacteriol (1997) 179(15): 4841-9.

Text map:
	           Carbazole
               Pseudomonas sp. CA10
            Pseudomonas stutzeri OM1
               Sphingomonas sp. CB3
                Escherichia coli
		       |
		       |
		       | carbazole 1,9a-
		       | dioxygenase
		       |
		       v
	   2'-Aminobiphenyl-2,3-diol
	               |
	               |
	               | 2'-aminobiphenyl-2,3-
	               | diol 1,2-dioxygenase
	               |
	               |
	               v
              2-Hydroxy-6-oxo-6-
       (2'-aminophenyl)-hexa-2E,4Z-dienoate
	               |
                       |
	               | 2-hydroxy-6-oxo-6-(2'-aminophenyl)-
	               | hexa-2E,4Z-dienoate hydrolase
	               |
	               v
     2-Hydroxypenta-   +   2-Aminobenzoate
      2,4-dienoate                |
           |                      |
           |                      |
           |                      |
           |                      |
           |                      |
           v                      v
        to the                  to the
    Toluene pathway     2-Aminobenzoate pathway